A KEGG ortholog group

Functional classification
  KEGG Orthology (KO) > Not Included in Pathway or Brite > Unclassified: genetic information processing > Viral proteins

The ortholog described above: Schitoviridae RNA polymerase
KEGG ortholog K26707
